MNXR197855: galactitol 2-dehydrogenase

Reaction: NADH + keto-D-tagatose + H(+) = galactitol + NAD(+)
Mass and charge balanced.
Compounds:
- NADH (MNXM10; chebi:57945), C21H27N7O14P2, charge -2, SMILES NC(=O)C1=CN([C@@H]2O[C@H](COP(=O)([O-])OP(=O)([O-])OC[C@H]3O[C@@H](N4C=NC5=C4N=CN=C5N)[C@H](O)[C@@H]3O)[C@@H](O)[C@H]2O)C=CC1
- keto-D-tagatose (MNXM1364100; chebi:47693), C6H12O6, charge 0, SMILES O=C(CO)[C@@H](O)[C@@H](O)[C@H](O)CO
- H(+) (MNXM1; mnx:PROTON), H, charge 1, SMILES [H+]
- galactitol (MNXM1233; chebi:16813), C6H14O6, charge 0, SMILES OC[C@@H](O)[C@H](O)[C@H](O)[C@@H](O)CO
- NAD(+) (MNXM8; chebi:57540), C21H26N7O14P2, charge -1, SMILES NC(=O)C1=CC=C[N+]([C@@H]2O[C@H](COP(=O)([O-])OP(=O)([O-])OC[C@H]3O[C@@H](N4C=NC5=C4N=CN=C5N)[C@H](O)[C@@H]3O)[C@@H](O)[C@H]2O)=C1
EC numbers: 1.1.1.16 (galactitol 2-dehydrogenase)

The same reaction in each source database:
- MetaCyc GALACTITOL-2-DEHYDROGENASE-RXN: galactitol + NAD+ => keto-D-tagatose + NADH + H+
- Rhea 20685: galactitol + NAD(+) = keto-D-tagatose + NADH + H(+)
